Pathway: NAD(+) biosynthesis
Organism: Methanoculleus marisnigri (strain ATCC 35101 / DSM 1498 / JR1)

Class: Cofactor biosynthesis

Sub-pathway: NAD(+) from nicotinamide D-ribonucleotide
Step 1 of 1: Nicotinamide-nucleotide adenylyltransferase, gene Memar_1582, UniProt A3CVW1, EC 2.7.7.1
  beta-nicotinamide D-ribonucleotide + ATP + H(+) = diphosphate + NAD(+) [RHEA:21360]
  Location: Cytoplasm
  Evidence for the pathway: by sequence model
